Organism: Homo sapiens

Regulation collected from pathway and interaction resources:
1. FOXP3 (Forkhead box protein P3) regulates transcription of [this gene product] [HTRIdb; PMID 20554955]
2. Binding partners, no direction known: MTMR9 [HINT, HPRD, HuRI, IntAct; PMID 12890864, 27880917, 33961781, 21516116, 25416956, 32296183]

Intercellular roles and location: intracellular

Target: MTMR6
Identifier: Q9Y217
Protein name: Phosphatidylinositol-3,5-bisphosphate 3-phosphatase MTMR6